iRM23NL: Genome-scale metabolic model of Rothia mucilaginosa DSM20746 (BioModels MODEL2310240001): Biosynthesis of amino acids
Organism: Rothia mucilaginosa ATCC 25296
73 reactions and 57 genes.

reaction | equation | compartment | EC | gene rule | PMID
ACODA: Acetylornithine deacetylase | N2-Acetyl-L-ornithine + H2O → Acetate + Ornithine | cytosol | 3.5.1.14, 3.5.1.16 | argE | -
ORNTAC: Ornithine transacetylase | N2-Acetyl-L-ornithine + L-Glutamate ⇌ N-Acetyl-L-glutamate + Ornithine | cytosol | 2.3.1.35 | - | -
ORNCD: Ornithine cyclodeaminase | Ornithine → Ammonium + L-Proline | cytosol | 4.3.1.12 | ROTMU0001_RS02405 | -
AHCYSNS: S-adenosylhomocysteine nucleosidase | S-Adenosyl-L-homocysteine + H2O → Adenine + S-Ribosyl-L-homocysteine | cytosol | 3.2.2.9 | mtnN | -
RHCCE: S-ribosylhomocysteine cleavage enzyme | S-Ribosyl-L-homocysteine → 4,5-dihydroxy-2,3-pentanedione + L-Homocysteine | cytosol | 4.4.1.21 | ROTMU0001_RS02265 | -
METS: Methionine synthase | 5-Methyltetrahydrofolate + L-Homocysteine → H+ + L-Methionine + 5,6,7,8-Tetrahydrofolate | cytosol | 2.1.1.13 | - | -
METAT: Methionine adenosyltransferase | ATP + H2O + L-Methionine → S-Adenosyl-L-methionine + Phosphate + Diphosphate | cytosol | 2.5.1.6 | metK | -
GHMT2r: Glycine hydroxymethyltransferase, reversible | L-Serine + 5,6,7,8-Tetrahydrofolate ⇌ Glycine + H2O + 5,10-Methylenetetrahydrofolate | cytosol | 2.1.2.1 | glyA | -
ASNS2: Asparagine synthetase | L-Aspartate + ATP + Ammonium → AMP + L-Asparagine + H+ + Diphosphate | cytosol | 6.3.1.1, 6.3.5.4 | ROTMU0001_RS00875 | -
ASPK: Aspartate kinase | L-Aspartate + ATP → 4-Phospho-L-aspartate + ADP | cytosol | 2.7.2.4 | ROTMU0001_RS08675 | -
ASAD: Aspartate-semialdehyde dehydrogenase | L-Aspartate 4-semialdehyde + Nicotinamide adenine dinucleotide phosphate + Phosphate ⇌ 4-Phospho-L-aspartate + H+ + Nicotinamide adenine dinucleotide phosphate - reduced | cytosol | 1.2.1.11 | asd | -
CYSTGL: Cystathionine g lyase | L-Cystathionine + H2O → 2-Oxobutanoate + L-Cysteine + Ammonium | cytosol | 4.4.1.1 | ROTMU0001_RS08860 | -
ACHBS: 2-aceto-2-hydroxybutanoate synthase | 2-Oxobutanoate + H+ + Pyruvate → (S)-2-Aceto-2-hydroxybutanoate + CO2 | cytosol | 2.2.1.6 | ilvN and ROTMU0001_RS05845 | -
CYSTL: Cystathionine b-lyase | L-Cystathionine + H2O → L-Homocysteine + Ammonium + Pyruvate | cytosol | 4.4.1.8 | ROTMU0001_RS08860 | -
ACLS: Acetolactate synthase | H+ + 2 Pyruvate → (S)-2-Acetolactate + CO2 | cytosol | 2.2.1.6 | ilvN | -
ALATA_L: L-alanine transaminase | 2-Oxoglutarate + L-Alanine ⇌ L-Glutamate + Pyruvate | cytosol | 2.6.1.2 | ROTMU0001_RS04980 or dapC | -
ACOTA: Acetylornithine transaminase | N2-Acetyl-L-ornithine + 2-Oxoglutarate ⇌ N-Acetyl-L-glutamate 5-semialdehyde + L-Glutamate | cytosol | 2.6.1.11 | hemL | -
ASPTA: Aspartate transaminase | 2-Oxoglutarate + L-Aspartate ⇌ L-Glutamate + Oxaloacetate | cytosol | 2.6.1.1 | ROTMU0001_RS04385 | -
PHETA1: Phenylalanine transaminase | 2-Oxoglutarate + L-Phenylalanine ⇌ L-Glutamate + Phenylpyruvate | cytosol | 2.6.1.1, 2.6.1.5, 2.6.1.57, 2.6.1.9 | ROTMU0001_RS04385 | -
TYRTA: Tyrosine transaminase | 2-Oxoglutarate + L-Tyrosine ⇌ 3-(4-Hydroxyphenyl)pyruvate + L-Glutamate | cytosol | 2.6.1.1, 2.6.1.5, 2.6.1.57, 2.6.1.9 | ROTMU0001_RS04385 | -
GLNS: Glutamine synthetase | ATP + L-Glutamate + Ammonium → ADP + L-Glutamine + H+ + Phosphate | cytosol | 6.3.1.2 | glnA or glnA | -
IG3PS: Imidazole-glycerol-3-phosphate synthase | L-Glutamine + 5-[(5-phospho-1-deoxyribulos-1-ylamino)methylideneamino]-1-(5-phosphoribosyl)imidazole-4-carboxamide → 5-Amino-1-(5-Phospho-D-ribosyl)imidazole-4-carboxamide + D-erythro-1-(Imidazol-4-yl)glycerol 3-phosphate + L-Glutamate + H+ | cytosol | 2.4.2.-, 4.1.3.- | WP_044142247.1 | -
IGPDH_1: Imidazoleglycerol phosphate dehydratase | D-erythro-1-(Imidazol-4-yl)glycerol 3-phosphate → H2O + 3-(Imidazol-4-yl)-2-oxopropyl phosphate | cytosol | 4.2.1.19 | - | -
HSTPTr: Histidinol phosphate transaminase | L-Glutamate + 3-(Imidazol-4-yl)-2-oxopropyl phosphate ⇌ 2-Oxoglutarate + L-Histidinol phosphate | cytosol | 2.6.1.9 | ROTMU0001_RS00675 | -
VALTA: Valine transaminase | 2-Oxoglutarate + L-Valine ⇌ 3-Methyl-2-oxobutanoate + L-Glutamate | cytosol | 2.6.1.42, 2.6.1.6 | ROTMU0001_RS00040 | -
IPPS: 2-isopropylmalate synthase | 3-Methyl-2-oxobutanoate + Acetyl-CoA + H2O → 3-Carboxy-3-hydroxy-4-methylpentanoate + Coenzyme A + H+ | cytosol | 2.3.3.13 | leuA | -
LEUTA: Leucine transaminase | 2-Oxoglutarate + L-Leucine ⇌ 4-Methyl-2-oxopentanoate + L-Glutamate | cytosol | 2.6.1.42, 2.6.1.6, 2.6.1.67 | ROTMU0001_RS00040 | -
HISTP: Histidinol-phosphatase | H2O + L-Histidinol phosphate → L-Histidinol + Phosphate | cytosol | 3.1.3.15 | ROTMU0001_RS05635 | -
HDH: Histidinol dehydrogenase, cytosol | H2O + L-Histidinol + 2 Nicotinamide adenine dinucleotide → 3 H+ + L-Histidine + 2 Nicotinamide adenine dinucleotide - reduced | cytosol | 1.1.1.23 | - | -
PC: Pyruvate carboxylase | ATP + Bicarbonate + Pyruvate → ADP + H+ + Oxaloacetate + Phosphate | cytosol | 6.4.1.1 | - | -
DHAD1: Dihydroxy-acid dehydratase (2,3-dihydroxy-3-methylbutanoate) | (R)-2,3-Dihydroxy-3-methylbutanoate → 3-Methyl-2-oxobutanoate + H2O | cytosol | 4.2.1.9 | ilvD | -
DHAD2: Dihydroxy-acid dehydratase (2,3-dihydroxy-3-methylpentanoate) | (R)-2,3-Dihydroxy-3-methylpentanoate → (S)-3-Methyl-2-oxopentanoate + H2O | cytosol | 4.2.1.9 | ilvD | -
ENO: Enolase | D-Glycerate 2-phosphate ⇌ H2O + Phosphoenolpyruvate | cytosol | 4.2.1.11 | eno | -
DDPA: 3-deoxy-D-arabino-heptulosonate 7-phosphate synthetase | D-Erythrose 4-phosphate + H2O + Phosphoenolpyruvate → 2-Dehydro-3-deoxy-D-arabino-heptonate 7-phosphate + Phosphate | cytosol | 2.5.1.54 | ROTMU0001_RS01430 | -
DHQS: 3-dehydroquinate synthase | 2-Dehydro-3-deoxy-D-arabino-heptonate 7-phosphate → 3-Dehydroquinate + Phosphate | cytosol | 4.2.3.4 | aroB | -
DHQTi: 3-dehydroquinate dehydratase, irreversible | 3-Dehydroquinate → 3-Dehydroshikimate + H2O | cytosol | 4.2.1.10 | aroQ | -
SHK3Dr: Shikimate dehydrogenase | 3-Dehydroshikimate + H+ + Nicotinamide adenine dinucleotide phosphate - reduced → Nicotinamide adenine dinucleotide phosphate + Shikimate | cytosol | 1.1.1.25, 1.1.1.282 | ROTMU0001_RS02695 or ROTMU0001_RS02510 or ROTMU0001_RS06195 | -
SHKK: Shikimate kinase | ATP + Shikimate → ADP + H+ + Shikimate 5-phosphate | cytosol | 2.7.1.71 | ROTMU0001_RS06185 | -
PSCVT: 3-phosphoshikimate 1-carboxyvinyltransferase | Phosphoenolpyruvate + Shikimate 5-phosphate → 5-O-(1-Carboxyvinyl)-3-phosphoshikimate + Phosphate | cytosol | 2.5.1.19 | aroA | -
CHORS: Chorismate synthase | 5-O-(1-Carboxyvinyl)-3-phosphoshikimate → Chorismate + Phosphate | cytosol | 4.2.3.5 | - | -
CHORM: Chorismate mutase | Chorismate → Prephenate | cytosol | 5.4.99.5 | ROTMU0001_RS05460 | -
PPND2: Prephenate dehydrogenase  NADP | Nicotinamide adenine dinucleotide phosphate + Prephenate → 3-(4-Hydroxyphenyl)pyruvate + CO2 + Nicotinamide adenine dinucleotide phosphate - reduced | cytosol | 1.3.1.13 | - | -
PPNDH: Prephenate dehydratase | H+ + Prephenate → CO2 + H2O + Phenylpyruvate | cytosol | 4.2.1.51, 4.2.1.91 | pheA | -
ANS2: Anthranilate synthase 2 | Chorismate + Ammonium → Anthranilate + H+ + H2O + Pyruvate | cytosol | 4.1.3.27 | ROTMU0001_RS00300 | -
ANPRT: Anthranilate phosphoribosyltransferase | Anthranilate + 5-Phospho-alpha-D-ribose 1-diphosphate → Diphosphate + N-(5-Phospho-D-ribosyl)anthranilate | cytosol | 2.4.2.18 | trpD | -
PRAIi: Phosphoribosylanthranilate isomerase (irreversible) | N-(5-Phospho-D-ribosyl)anthranilate → 1-(2-Carboxyphenylamino)-1-deoxy-D-ribulose 5-phosphate | cytosol | 5.3.1.24 | - | -
IGPS: Indole-3-glycerol-phosphate synthase | 1-(2-Carboxyphenylamino)-1-deoxy-D-ribulose 5-phosphate + H+ → C'-(3-Indolyl)-glycerol 3-phosphate + CO2 + H2O | cytosol | 4.1.1.48 | - | -
TRPS1: Tryptophan synthase (indoleglycerol phosphate) | C'-(3-Indolyl)-glycerol 3-phosphate + L-Serine → Glyceraldehyde 3-phosphate + H2O + L-Tryptophan | cytosol | 4.2.1.20 | trpB and trpA | -
GAPD: Glyceraldehyde-3-phosphate dehydrogenase | Glyceraldehyde 3-phosphate + Nicotinamide adenine dinucleotide + Phosphate ⇌ 3-Phospho-D-glyceroyl phosphate + H+ + Nicotinamide adenine dinucleotide - reduced | cytosol | 1.2.1.12, 1.2.1.59 | gap or ROTMU0001_RS02480 | -
PGK: Phosphoglycerate kinase | 3-Phospho-D-glycerate + ATP ⇌ 3-Phospho-D-glyceroyl phosphate + ADP | cytosol | 2.7.2.3 | ROTMU0001_RS08045 | -
TKT2: Transketolase | D-Erythrose 4-phosphate + D-Xylulose 5-phosphate ⇌ D-Fructose 6-phosphate + Glyceraldehyde 3-phosphate | cytosol | 2.2.1.1 | tkt | -
TALA: Transaldolase | Sedoheptulose 7-phosphate + Glyceraldehyde 3-phosphate ⇌ D-Erythrose 4-phosphate + D-Fructose 6-phosphate | cytosol | 2.2.1.2 | tal | -
TPI: Triose-phosphate isomerase | Dihydroxyacetone phosphate ⇌ Glyceraldehyde 3-phosphate | cytosol | 5.3.1.1 | ROTMU0001_RS08045 | -
PYK: Pyruvate kinase | ADP + H+ + Phosphoenolpyruvate → ATP + Pyruvate | cytosol | 2.7.1.40 | fabF | -
HSDy: Homoserine dehydrogenase (NADPH) | L-Homoserine + Nicotinamide adenine dinucleotide phosphate ⇌ L-Aspartate 4-semialdehyde + H+ + Nicotinamide adenine dinucleotide phosphate - reduced | cytosol | 1.1.1.3 | ROTMU0001_RS01665 | -
HSK: Homoserine kinase | ATP + L-Homoserine → ADP + O-Phospho-L-homoserine + H+ | cytosol | 2.7.1.39 | thrB | -
THRS: Threonine synthase | H2O + O-Phospho-L-homoserine → Phosphate + L-Threonine | cytosol | 4.2.3.1 | thrC | -
THRD_L: L-threonine deaminase | L-Threonine → 2-Oxobutanoate + Ammonium | cytosol | 4.3.1.19, 1.1.1.103 | ilvA | -
PGM: Phosphoglycerate mutase | D-Glycerate 2-phosphate ⇌ 3-Phospho-D-glycerate | cytosol | 5.4.2.1, 5.4.2.11, 5.4.2.12 | ROTMU0001_RS08870 | -
RPE: Ribulose 5-phosphate 3-epimerase | D-Ribulose 5-phosphate ⇌ D-Xylulose 5-phosphate | cytosol | 5.1.3.1 | rpe | -
SERAT: Serine O-acetyltransferase | Acetyl-CoA + L-Serine → O-Acetyl-L-serine + Coenzyme A | cytosol | 2.3.1.30 | epsC | -
CYSS: Cysteine synthase | O-Acetyl-L-serine + Hydrogen sulfide → Acetate + L-Cysteine + H+ | cytosol | 2.5.1.47, 2.5.1.65 | cysK or ROTMU0001_RS08320 or ROTMU0001_RS06650 | -
SLCYSS: O-acetyl-L-serine sulfhydrylase | O-Acetyl-L-serine + Thiosulfate → Acetate + S-Sulfo-L-cysteine | cytosol | 2.5.1.47 | cysK | -
SERD_L: L-serine deaminase | L-Serine → Ammonium + Pyruvate | cytosol | 4.3.1.15, 4.3.1.17, 4.3.1.19 | ilvA | -
APATi: Tetrahydrodipicolinate acetyltransferase | Acetyl-CoA + H2O + 2,3,4,5-Tetrahydrodipicolinate ⇌ N Acetyl L 2 amino 6 oxopimelate + Coenzyme A | cytosol | 2.3.1.-, 2.3.1.89 | - | -
DAPE: Diaminopimelate epimerase | LL-2,6-Diaminoheptanedioate → Meso-2,6-Diaminoheptanedioate | cytosol | 5.1.1.7 | dapF | -
DAPDC: Diaminopimelate decarboxylase | Meso-2,6-Diaminoheptanedioate + H+ → CO2 + L-Lysine | cytosol | 4.1.1.20 | ROTMU0001_RS01660 | -
AGPR: N-acetyl-g-glutamyl-phosphate reductase | N-Acetyl-L-glutamyl 5-phosphate + H+ + Nicotinamide adenine dinucleotide phosphate - reduced → N-Acetyl-L-glutamate 5-semialdehyde + Nicotinamide adenine dinucleotide phosphate + Phosphate | cytosol | 1.2.1.38 | - | -
ARGSL: Argininosuccinate lyase | N(omega)-(L-Arginino)succinate ⇌ L-Arginine + Fumarate | cytosol | 4.3.2.1 | - | -
ATPPRT: ATP phosphoribosyltransferase | ATP + 5-Phospho-alpha-D-ribose 1-diphosphate ⇌ Diphosphate + 1-(5-Phosphoribosyl)-ATP | cytosol | 2.4.2.17 | - | -
PRATPP: Phosphoribosyl-ATP pyrophosphatase | H2O + 1-(5-Phosphoribosyl)-ATP → H+ + Diphosphate + 1-(5-Phosphoribosyl)-AMP | cytosol | 3.6.1.31 | - | -
PRAMPC_1: Phosphoribosyl AMP cyclohydrolase | H2O + 1-(5-Phosphoribosyl)-AMP → 1-(5-Phosphoribosyl)-5-[(5-phosphoribosylamino)methylideneamino]imidazole-4-carboxamide | cytosol | 3.5.4.19 | - | -
PRMICI: 1-(5-phosphoribosyl)-5-[(5-phosphoribosylamino)methylideneamino)imidazole-4-carboxamide isomerase | 1-(5-Phosphoribosyl)-5-[(5-phosphoribosylamino)methylideneamino]imidazole-4-carboxamide → 5-[(5-phospho-1-deoxyribulos-1-ylamino)methylideneamino]-1-(5-phosphoribosyl)imidazole-4-carboxamide | cytosol | 5.3.1.16 | ROTMU0001_RS02110 | -

Genes: ilvN, ROTMU0001_RS05845, argE, hemL, mtnN, ROTMU0001_RS04980, dapC, asd, ROTMU0001_RS00875, ROTMU0001_RS08675, ROTMU0001_RS04385, cysK, ROTMU0001_RS08320, ROTMU0001_RS06650, ROTMU0001_RS08860, ROTMU0001_RS01430, ilvD, aroB, aroQ, eno, gap, ROTMU0001_RS02480, ROTMU0001_RS01665, thrB, metK, ROTMU0001_RS08045, ROTMU0001_RS08870, aroA, fabF, ROTMU0001_RS02265, rpe, epsC, ilvA, ROTMU0001_RS02695, ROTMU0001_RS02510, ROTMU0001_RS06195, ROTMU0001_RS06185, thrC, tkt, dapF, glnA, trpD, ROTMU0001_RS05460, ROTMU0001_RS01660, glyA, ROTMU0001_RS05635, ROTMU0001_RS00675, WP_044142247.1, leuA, pheA, ROTMU0001_RS02110, trpB, trpA, ROTMU0001_RS00040, tal, ROTMU0001_RS00300, ROTMU0001_RS02405